tritrans,heptacis-Undecaprenyl diphosphate (cpd21094) in ModelSEED biochemistry

formula C55H89O7P2, charge -3, mass 926.0; SMILES CC(C)=CCC/C(C)=C/CC/C(C)=C/CC/C(C)=C/CC/C(C)=C\CC/C(C)=C\CC/C(C)=C\CC/C(C)=C\CC/C(C)=C\CC/C(C)=C\CC/C(C)=C\COP(=O)([O-])OP(=O)([O-])[O-]; InChIKey NTXGVHCCXVHYCL-RTRZQXHFSA-K

Synonyms: (2Z,6Z,10Z,14Z,18Z,22Z,26Z,30E,34E,38E)-3,7,11,15,19,23,27,31,35,39,43-undecamethyltetratetraconta-2,6,10,14,18,22,26,30,34,38,42-undecaen-1-yl diphosphate; tri-trans,hepta-cis-undecaprenyl diphosphate; tri-trans,hepta-cis-undecaprenyl pyrophosphate; tri-trans,poly-cis-undecaprenyl diphosphate trianion; tri-trans-poly-cis-undecaprenyl diphosphate

KEGG C19852; MetaCyc CPD-12461; ChEBI 60388

Formed in:
- 7 Isopentenyldiphosphate + Geranylgeranyl diphosphate => 7 PPi + tritrans,heptacis-Undecaprenyl diphosphate (rxn16578, EC 2.5.1.89)
- 7 Isopentenyldiphosphate + trans,trans,cis-Geranylgeranyl diphosphate => 7 PPi + tritrans,heptacis-Undecaprenyl diphosphate (rxn21868, EC 2.5.1.89)
- (galactosaminyl)2-N,N'-diacetylbacillosaminyl-alpha1-diphospho-di-trans,octa-cis-undecaprenol + Protein-L-serines <=> H+ + tritrans,heptacis-Undecaprenyl diphosphate + Protein-trisaccharide-L-ser (rxn41251)
- (N-acetylgalactosaminyl)2-(glucosaminyl)N-acetylgalactosaminyl-(N-acetylgalactosaminyl)2- N,N'-diacetylbacillosaminyl-diphospho-di-trans,octa-cis-undecaprenol + Protein-L-Asparagine <=> H+ + tritrans,heptacis-Undecaprenyl diphosphate + Protein-heptasaccharide-L-asn (rxn42557, EC 2.4.99.19)
- 7 Isopentenyldiphosphate + geranylgeranyl diphosphate => 7 PPi + H+ + tritrans,heptacis-Undecaprenyl diphosphate (rxn49802)